Type: protein
Organism: Homo sapiens

Curated causal relations that act on it:
- AMPK (complex: PRKAB2, PRKAG1, PRKAA2, PRKAA1, PRKAG3, PRKAG2, PRKAB1) down-regulates the activity of [this protein] by binding.
  Evidence (PMID 30420520): AMPK induces R388 hypomethylation by disrupting the association between [this protein] and SIRT7. Protein arginine methyltransferase 6 ([this protein]) directly interacts with and methylates SIRT7

Regulated entity: PRMT6
Identifier: Q96LA8
Protein name: Protein arginine N-methyltransferase 6